MNXR151124: glutamyl carboxypeptidase

Reaction: 4-{[(2-amino-4-hydroxypteridin-6-yl)methyl]amino}benzoate (MNXM10165) + glutamate (MNXM741172) = folate (MNXM617) + H2O (WATER)
Mass and charge balanced.
Compounds:
- 4-{[(2-amino-4-hydroxypteridin-6-yl)methyl]amino}benzoate (MNXM10165; chebi:26376), C14H11N6O3, charge -1, SMILES NC1=NC2=NC=C(CNC3=CC=C(C(=O)[O-])C=C3)N=C2C(O)=N1
- glutamate (MNXM741172; chebi:14321), C5H8NO4, charge -1, SMILES [NH3+]C(CCC(=O)[O-])C(=O)[O-]
- folate (MNXM617; chebi:62501), C19H17N7O6, charge -2, SMILES NC1=NC2=C(N=C(CNC3=CC=C(C(=O)N[C@@H](CCC(=O)[O-])C(=O)[O-])C=C3)C=N2)C(=O)N1
- H2O (WATER; mnx:WATER), H2O, charge 0, SMILES [H]O[H]
EC numbers: 3.4.17.11 (glutamate carboxypeptidase)

The same reaction in each source database:
- MetaCyc 3.4.17.11-RXN: folate + H2O => pteroate + D-or-L-glutamate
- ModelSEED rxn18064 (glutamyl carboxypeptidase; 3.4.17.11-RXN.c; N-pteroyl-L-glutamate hydrolase; carboxypeptidase G; carboxypeptidase G1; carboxypeptidase G2; glutamate carboxypeptidase): H2O + Folate = Pteroic acid + Glutamates
